MNXR207231: reaction in the MetaNetX namespace

Reaction: hydrogencarbonate (MNXM1094693) [side 1] + glycoursodeoxycholate (MNXM1560466) [side 2] + glutathione (MNXM490899) [side 1] = hydrogencarbonate (MNXM1094693) [side 2] + glycoursodeoxycholate (MNXM1560466) [side 1] + glutathione (MNXM490899) [side 2]
Mass and charge balanced. Transport between compartments.
Compounds:
- hydrogencarbonate (MNXM1094693; chebi:17544), CHO3, charge -1, SMILES [H]OC(=O)[O-]
- glycoursodeoxycholate (MNXM1560466; vmhM:HC02196), C26H43NO5, charge 0, SMILES C[C@H](CCC(O)=NCC(=O)O)[C@H]1CC[C@H]2C3[C@@H](O)C[C@@H]4C[C@H](O)CCC4(C)[C@H]3CCC12C
- glutathione (MNXM490899; chebi:57925), C10H16N3O6S, charge -1, SMILES [NH3+][C@@H](CCC(=O)N[C@@H](CS)C(=O)NCC(=O)[O-])C(=O)[O-]

The same reaction in each source database:
- VMH r2148: Bicarbonate [cytosol] + Reduced glutathione [cytosol] + glycoursodeoxycholate [extracellular] => Bicarbonate [extracellular] + Reduced glutathione [extracellular] + glycoursodeoxycholate [cytosol]
